Reactions and enzymes of one metabolic pathway
- aminobutyraldehyde dehydrogenase (EC 1.2.1.19) [Homo sapiens ALDH1A1, ALDH9A1, ALDH2; Mus musculus Aldh1a1, Aldh9a1, Aldh2; Escherichia coli K-12 patD, puuC; Arabidopsis thaliana ALDH10A8, ALDH10A9]; 2-oxoaldehyde dehydrogenase (NAD+) (EC 1.2.1.23); 2-oxoaldehyde dehydrogenase (NADP+) (EC 1.2.1.49): methylglyoxal + NADP+ + H2O = pyruvate + NADPH + H+
   note: natural substrates
   ids: KEGG R00205; MetaCyc RXN-8639; SABIO-RK 521; BRENDA BS189258
Gene names in square brackets are Swiss-Prot proteins with that EC number.

Pathway: methylglyoxal degradation II (MetaCyc pathway; reactions matched in BKMS-react)